# Cdipt, CDP-diacylglycerol--inositol 3-phosphatidyltransferase (phosphatidylinositol synthase) (Mus musculus)

Lipid-related gene in the LIPID MAPS Proteome Database (LMP002121). Gene ID 52858. UniProt Q8VDP6.

Synonyms: 9530042F15Rik; D7Bwg0575e; Pis; Pis1
Alternate names: CDP-diacylglycerol--inositol 3-phosphatidyltransferase; PI synthase; ptdIns synthase; phosphatidylinositol synthase
Map Location: 7 F4 7 69.26 cM
EC Number: 2.7.8.11
Catalytic Activity: CDP-diacylglycerol + myo-inositol = CMP + phosphatidyl-1D-myo-inositol.
Cofactor: Name=Mn(2+); Xref=ChEBI:CHEBI:29035; Evidence={ECO:0000250}; Name=Mg(2+); Xref=ChEBI:CHEBI:18420; Evidence={ECO:0000250}; Note=Divalent metal cations; Mn(2+) or Mg(2+), but Mg(2+) may be much less effective. {ECO:0000250};
Function: Catalyzes the biosynthesis of phosphatidylinositol (PtdIns) as well as PtdIns:inositol exchange reaction. May thus act to reduce an excessive cellular PtdIns content. The exchange activity is due to the reverse reaction of PtdIns synthase and is dependent on CMP, which is tightly bound to the enzyme (By similarity). {ECO:0000250}.
Similarity: Belongs to the CDP-alcohol phosphatidyltransferase class-I family. {ECO:0000305}.
Subcellular Location: Endoplasmic reticulum membrane {ECO:0000250}; Multi-pass membrane protein {ECO:0000250}. Golgi apparatus membrane {ECO:0000250}; Multi-pass membrane protein {ECO:0000250}. Cell membrane {ECO:0000250}; Multi-pass membrane protein {ECO:0000250}. Membrane {ECO:0000250}.
KEGG pathways: Glycerophospholipid metabolism; Inositol phosphate metabolism
BioCyc pathways: D-myo-inositol (1,4,5)-trisphosphate biosynthesis; metabolism
GO function: CDP-diacylglycerol-inositol 3-phosphatidyltransferase activity (ISS); alcohol binding (IEA); carbohydrate binding (IEA); diacylglycerol binding (IEA); manganese ion binding (IEA)
GO process: CDP-diacylglycerol metabolic process (IEA); phosphatidylinositol biosynthetic process (ISS)
GO component: Golgi apparatus (IEA); endoplasmic reticulum (IEA); integral component of membrane (ISS); plasma membrane (IEA)
Domains: CDP-alcohol phosphatidyltransferase; CDP-diacylglycerol-inositol 3-phosphatidyltransferase, eukaryote